Inactive Dual specificity mitogen-activated protein kinase kinase 1 (Dual specificity mitogen-activated protein kinase kinase 1, MAP2K1, UniProt Q02750)

Organism: Homo sapiens
EC: 2.7.12.2

Function
Dual specificity protein kinase which acts as an essential component of the MAP kinase signal transduction pathway. Binding of extracellular ligands such as growth factors, cytokines and hormones to their cell-surface receptors activates RAS and this initiates RAF1 activation. RAF1 then further activates the dual-specificity protein kinases MAP2K1/MEK1 and MAP2K2/MEK2. Both MAP2K1/MEK1 and MAP2K2/MEK2 function specifically in the MAPK/ERK cascade, and catalyze the concomitant phosphorylation of a threonine and a tyrosine residue in a Thr-Glu-Tyr sequence located in the extracellular signal-regulated kinases MAPK3/ERK1 and MAPK1/ERK2, leading to their activation and further transduction of the signal within the MAPK/ERK cascade. Depending on the cellular context, this pathway mediates diverse biological functions such as cell growth, adhesion, survival and differentiation, predominantly through the regulation of transcription, metabolism and cytoskeletal rearrangements. One target of the MAPK/ERK cascade is peroxisome proliferator-activated receptor gamma (PPARG), a nuclear receptor that promotes differentiation and apoptosis. MAP2K1/MEK1 has been shown to export PPARG from the nucleus. The MAPK/ERK cascade is also involved in the regulation of endosomal dynamics, including lysosome processing and endosome cycling through the perinuclear recycling compartment (PNRC), as well as in the fragmentation of the Golgi apparatus during mitosis.

Reactions it takes part in
Inactive Dual specificity mitogen-activated protein kinase kinase 1 => Active Dual specificity mitogen-activated protein kinase kinase 1; catalysed by RAF proto-oncogene serine/threonine-protein kinase recruited by GTPase HRas

Regulation
Inactive Dual specificity mitogen-activated protein kinase kinase 1 activates (+) Mitogen-activated protein kinase 3